Organism: Escherichia coli (strain UTI89 / UPEC)

Sub-pathway: S-methyl-5-thio-alpha-D-ribose 1-phosphate from S-methyl-5'-thioadenosine (hydrolase route)
Step 1 of 2: 5'-methylthioadenosine/S-adenosylhomocysteine nucleosidase, gene mtnN (UTI89_C0175), UniProt Q1RG29, EC 3.2.2.9
  S-adenosyl-L-homocysteine + H2O = S-(5-deoxy-D-ribos-5-yl)-L-homocysteine + adenine [RHEA:17805]
  S-methyl-5'-thioadenosine + H2O = 5-(methylsulfanyl)-D-ribose + adenine [RHEA:13617]
  5'-deoxyadenosine + H2O => 5-deoxy-D-ribose + adenine [RHEA:29859]
  Evidence for the pathway: by sequence model

Pathway: L-methionine biosynthesis via salvage pathway (amino-acid biosynthesis) in Escherichia coli (strain UTI89 / UPEC).
